Organism: Homo sapiens
Location: Cytoplasm
General function: Involved in regulation of GTPase activity
Specific function: Regulates the GDP/GTP exchange reaction of most Rab proteins by inhibiting the dissociation of GDP from them, and the subsequent binding of GTP to them
Domains: GDI (PF00996)

Associated metabolites:
Guanosine triphosphate; Guanosine diphosphate

Gene Ontology:
Function: rab gdp-dissociation inhibitor activity; gdp-dissociation inhibitor activity; small gtpase regulator activity; gtpase regulator activity; nucleoside-triphosphatase regulator activity; enzyme regulator activity
Process: regulation of biological process; regulation of metabolic process; regulation of gtpase activity; regulation of gtp catabolic process; regulation of purine nucleotide catabolic process; biological regulation; regulation of nucleotide catabolic process; regulation of nucleotide metabolic process; regulation of nucleobase, nucleoside, nucleotide and nucleic acid metabolic process; regulation of cellular metabolic process; establishment of localization; transport; protein transport

References:
PMID 15489334, PMID 15592455, PMID 15772651, PMID 8733135, PMID 1286667, PMID 12777533, PMID 7849400, PMID 7585614, PMID 7543319, PMID 11809807, PMID 9620768, PMID 9668174

Protein: Rab GDP dissociation inhibitor alpha (gene GDI1, UniProt P31150, HMDBP01782); also called GDI-1, Guanosine diphosphate dissociation inhibitor 1, Oligophrenin-2, Protein XAP-4, Rab GDI alpha